6-thioguanylic acid
Homo sapiens, Comparative Toxicogenomics Database, MeSH C003964

Effects on cell and tissue processes:
- [Azathioprine results in decreased cellular metabolic process] which results in increased abundance of 6-thioguanylic acid, in Colon, Epithelial Cells, Cell Line, Transformed (PMID 34416244)
